Type: protein
Organism: Homo sapiens

Targets:
- [this protein] increases the expression of EGR1 by transcriptional regulation. PMID 10391889
- [this protein] increases the expression of IL10 by transcriptional regulation (indirect). PMID 10540320
- [this protein] increases the expression of PCSK1 by transcriptional regulation (indirect). PMID 8999965
- [this protein] represses the expression of FTH1 by transcriptional regulation (indirect). PMID 17565989

Regulator: ATF1
Identifier: P18846
Protein name: Cyclic AMP-dependent transcription factor ATF-1